RPN2: pathway-derived functional interactions
Reactome functional interaction network. Organism: Homo sapiens.

- RPN2 is acted on by [catalysis] SEC11A, SEC11C, SPCS1, SPCS2, SPCS3.
- RPN2 is functionally linked, without direction, to [same complex, same reaction] PSMD14.
- RPN2 is functionally linked, without direction, to [same complex, shared input] FAU, HEL-S-275, PSMD11, PSMD12, RPL10, RPL10A, RPL11, RPL12, RPL13, RPL13A, RPL14, RPL15, RPL17, RPL18, RPL18A, RPL19, RPL21, RPL22, RPL23, RPL23A, RPL24, RPL26, RPL27, RPL27A, RPL28, RPL29, RPL3, RPL30, RPL31, RPL32, RPL34, RPL35, RPL35A, RPL36, RPL36A, RPL37, RPL37A, RPL38, RPL39, RPL4, RPL41, RPL5, RPL6, RPL7, RPL7A, RPL8, RPL9, RPLP0, RPLP1, RPLP2, RPS10, RPS11, RPS12, RPS13, RPS14, RPS15, RPS15A, RPS16, RPS17, RPS18, RPS19, RPS2, RPS20, RPS21, RPS23, RPS24, RPS25, RPS26, RPS27, RPS27A, RPS28, RPS29, RPS3, RPS3A, RPS4X, RPS4Y1, RPS5, RPS6, RPS7, RPS8, RPS9, RPSA, UBA52.
- RPN2 is functionally linked, without direction, to [same complex] DAD1, DDOST, MAGT1, OST4, OSTC, PSMD4, RPN1, SEC61B, SEC61G, SSR1, SSR2, SSR3, SSR4, STT3A, STT3B, TMEM258, TRAM1, TUSC3.
- RPN2 is functionally linked, without direction, to [shared input] SRP14, SRP19, SRP54, SRP68, SRP72, SRP9, SRPRA, SRPRB.